Caption: Hypothetical pathways for the biosynthesis of rod and cone visual pigments using vitamin A from the retinal pigment epithelium. In the retinal pigment epithelium, 11-cis retinoids are derived from 2 sub-cellular compartments — the endoplasmic reticulum and the plasma membrane. It is possible that retinoid from the plasma membrane pathway is specific for the cone pigment synthesis.Abbreviations: SRBP = serum retinal binding protein; CRBP = cellular retinol binding protein; LRAT = lecithin:retinol acyl transferase; Iso-Hydro = isomerohydrolase; 11-cis RO = 11-cis retinol oxidase; CRALBP = cellular retinal binding protein; FABP = fatty acid binding protein; RPE = retinal pigment epithelium; 11-cis REH = 11-cis retinyl ester hydrolase: 11-cis RE = 11-cis retinyl esters.
Paper: New developments in the visual cycle: functional role of 11-cis retinyl esters in the retinal pigment epithelium. Andrew Tsin, et al. Hong Kong J Ophthalmol. 2001 Oct;5(1):25-29. PMC4348694, F1
Pathway figure: Hypothetical pathways for the biosynthesis of rod and cone visual pigments using vitamin A from the retinal pigment epithelium
